Organism: Staphylococcaceae
Source: RegPrecise 3
Regulator type: Transcription factor
Regulation mode: repressor (activator)
Genomes: Staphylococcus aureus subsp. aureus N315 (124 genes); Staphylococcus epidermidis ATCC 12228 (75 genes); Staphylococcus haemolyticus JCSC1435 (96 genes); Staphylococcus saprophyticus subsp. saprophyticus ATCC 15305 (100 genes); Staphylococcus carnosus subsp. carnosus TM300 (100 genes); Macrococcus caseolyticus JCSC5402 (49 genes); Staphylococcus capitis SK14 (79 genes)
Most common sites: TTGGAACCGGTTACAA, TTGACAACGCTTTCAT, TTTAAAACGTTTACAT, TTGACAACGCTTACAA, ATGTAAGGGCTTACAT, AAGAAAGCGCTTGCAA

Regulated gene orthologs, most conserved first:
- gudP (glucarate transporter): 7 of 7 genomes (SA2300, SE2056, SH0566, SSP0401, Sca_1960, MCCL_1800, STACA0001_1003)
- gntR (gluconate operon transcriptional repressor): 7 of 7 genomes (SA2295, SE2046, SH0574, SSP0410, Sca_1950, MCCL_0405, STACA0001_1009)
- gntK (gluconokinase): 7 of 7 genomes (SA2294, SE2045, SH0575, SSP0411, Sca_1949, MCCL_0406, STACA0001_1010)
- gntP (gluconate permease): 7 of 7 genomes (SA2293, SE2044, SH0576, SSP0412, Sca_1948, MCCL_0407, STACA0001_1011)
- glpF (glycerol uptake facilitator): 7 of 7 genomes (SA1140, SE0977, SH1614, SSP1461, Sca_0948, MCCL_0891, STACA0001_1544)
- glpK (glycerol kinase): 7 of 7 genomes (SA1141, SE0978, SH1609, SSP0178, Sca_0949, MCCL_0892, STACA0001_1545)
- citZ (citrate synthase): 7 of 7 genomes (SA1518, SE1371, SH1230, SSP1071, Sca_1301, MCCL_1362, STACA0001_0589)
- citC (isocitrate dehydrogenase): 7 of 7 genomes (SA1517, SE1370, SH1231, SSP1072, Sca_1300, MCCL_1361, STACA0001_0588)
- rocD (ornithine aminotransferase): 7 of 7 genomes (SA0818, SE0653, SH1993, SSP1818, Sca_0565, MCCL_0583, STACA0001_0169)
- rocA (1-pyrroline-5-carboxylate dehydrogenase): 7 of 7 genomes (SA2341, SE2116, SH0500, SSP0311, Sca_0564, MCCL_0582, STACA0001_0943)
- putA (proline dehydrogenase): 7 of 7 genomes (SA1585, SE1437, SH1157, SSP0999, Sca_1371, MCCL_1451, STACA0001_0658)
- pfkA (6-phosphofructokinase): 7 of 7 genomes (SA1521, SE1374, SH1226, SSP1068, Sca_1304, MCCL_1365, STACA0001_0592)
- pykA (pyruvate kinase): 7 of 7 genomes (SA1520, SE1373, SH1227, SSP1069, Sca_1303, MCCL_1364, STACA0001_0591)
- sdhC (succinate dehydrogenase cytochrome b subunit): 7 of 7 genomes (SA0994, SE0840, SH1814, SSP1648, Sca_0765, MCCL_1319, STACA0001_2159)
- sdhA (succinate dehydrogenase flavoprotein subunit): 7 of 7 genomes (SA0995, SE0841, SH1813, SSP1647, Sca_0766, MCCL_1318, STACA0001_2160)
- sdhB (succinate dehydrogenase iron-sulfur protein subunit): 7 of 7 genomes (SA0996, SE0842, SH1812, SSP1646, Sca_0767, MCCL_1317, STACA0001_2161)
- ccpA (catabolite control protein A): 6 of 7 genomes (SA1557, SE1409, SH1186, SSP1027, MCCL_1413, STACA0001_0629)
- acsA (acetyl-CoA synthetase): 6 of 7 genomes (SA1554, SH1189, SSP1030, Sca_1338, MCCL_1409, STACA0001_0626)
- glpD (aerobic glycerol-3-phosphate dehydrogenase): 6 of 7 genomes (SA1142, SE0979, SH1608, SSP1459, Sca_0950, MCCL_0893)
- fruR (transcription repressor of fructose operon, DeoR family): 6 of 7 genomes (SA0653, SH2196, SSP2019, Sca_0346, MCCL_0452, STACA0001_0331)
- fruB (fructose 1-phosphate kinase): 6 of 7 genomes (SA0654, SH2195, SSP2018, Sca_0347, MCCL_0453, STACA0001_0330)
- fruA (PTS system fructose-specific IIABC component): 6 of 7 genomes (SA0655, SH2194, SSP2017, Sca_0348, MCCL_0454, STACA0001_0329)
- rbsD (ribose permease): 6 of 7 genomes (SA0259, SE2087, SH0176, SSP1395, Sca_2420, STACA0001_0974)
- rbsK (ribokinase): 6 of 7 genomes (SA0258, SE2086, SH0175, Sca_2419, MCCL_0349, STACA0001_0975)
- pckA (phosphoenolpyruvate carboxykinase): 6 of 7 genomes (SA1609, SE1459, SH1137, SSP0975, Sca_1390, STACA0001_0678)
- SAS074 (hypothetical protein): 6 of 7 genomes (SAS074, SE1763, SH0868, SSP0714, Sca_1673, STACA0001_1305)
- SA2105 (hypothetical protein): 6 of 7 genomes (SA2105, SE1885, SH0745, SSP0598, Sca_1807, STACA0001_1178)
- SA1975 (predicted membrane-bound hydrolase): 6 of 7 genomes (SA1975, SE1762, SH0869, SSP0715, Sca_1672, STACA0001_1306)
- SA1974 (UDP-N-acetylglucosamine pyrophosphorylase): 6 of 7 genomes (SA1974, SE1761, SH0870, SSP0716, Sca_1671, STACA0001_1307)
- SA1973 (hemolysin III): 6 of 7 genomes (SA1973, SE1760, SH0871, SSP0717, Sca_1670, STACA0001_1308)
- SA1162 (hypothetical protein): 6 of 7 genomes (SA1162, SE1007, SH1581, SSP1440, Sca_0968, STACA0001_1569)
- SA0511 (uncharacterized epimerase/dehydratase): 6 of 7 genomes (SA0511, SH2450, SSP2164, Sca_0213, MCCL_1856, STACA0001_0477)
- arcA (arginine deiminase): 5 of 7 genomes (SA2428, SE2217, SH0367, Sca_2085, STACA0001_1845)
- aldA (aldehyde dehydrogenase): 5 of 7 genomes (SA0162, SE2071, SH0547, Sca_2103, STACA0001_0986)
- ald (alanine dehydrogenase): 5 of 7 genomes (SA1531, SH1216, SSP1057, Sca_1314, STACA0001_0602)
- acuA (acetoin utilization protein AcuA): 5 of 7 genomes (SA1555, SH1188, SSP1029, Sca_1339, STACA0001_0627)
- acuC (acetoin utilization protein AcuC): 5 of 7 genomes (SA1556, SH1187, SSP1028, Sca_1340, STACA0001_0628)
- gudB (NAD-specific glutamate dehydrogenase): 5 of 7 genomes (SA0819, SE0654, SH1992, MCCL_0584, STACA0001_0168)
- glvR (transcriptional regulator of maltose utilization, RpiR family): 5 of 7 genomes (SA2115, SE1898, SH0731, SSP0582, STACA0001_1165)
- glvC (maltose-specific enzyme IICB of PTS system): 5 of 7 genomes (SA2114, SE1897, SH0732, SSP0583, STACA0001_1166)
- gltS (sodium/glutamate symporter): 5 of 7 genomes (SA2135, SE1924, SH0713, SSP0557, STACA0001_1139)
- fbp (fructose-bisphosphatase): 5 of 7 genomes (SA2304, SE2063, SH0559, Sca_1964, STACA0001_0995)
- fbaA (fructose-bisphosphate aldolase): 5 of 7 genomes (SA1927, SE1723, SSP0759, Sca_1628, STACA0001_0829)
- dhaK (dihydroxyacetone kinase, DhaK subunit): 5 of 7 genomes (SA0605, SE0236, SH2244, SSP0525, Sca_2415)
- dhaL (dihydroxyacetone kinase, DhaL subunit): 5 of 7 genomes (SA0606, SE0237, SH2243, SSP0526, Sca_2414)
- citB (aconitate hydratase): 5 of 7 genomes (SA1184, SE1032, Sca_0991, MCCL_1008, STACA0001_1597)
- SA0184 (hypothetical protein): 5 of 7 genomes (SA0184, SH0743, SSP0596, Sca_2140, STACA0001_1175)
- murQ (N-acetylmuramic acid 6-phosphate etherase): 5 of 7 genomes (SA0185, SH0742, SSP0595, Sca_2139, STACA0001_1174)
- murT (predicted N-acetylmuramate PTS system, IIBC components): 5 of 7 genomes (SA0186, SH0741, SSP0594, Sca_2138, STACA0001_1173)
- murR (predicted N-acetylmuramate-6-phosphate-responsive transcriptional regulator, RpiR family): 5 of 7 genomes (SA0187, SH0740, SSP0593, Sca_2137, STACA0001_1172)
- putP (high affinity proline permease): 5 of 7 genomes (SA1718, SSP0889, Sca_1474, MCCL_1639, STACA0001_1955)
- pfoR (putative PTS transporter): 5 of 7 genomes (SA2320, SE2082, SH0537, Sca_1982, STACA0001_0978)
- sdaAB (L-serine dehydratase beta chain): 5 of 7 genomes (SA2319, SE2081, SH0538, Sca_1980, STACA0001_0979)
- sdaAA (L-serine dehydratase alpha chain): 5 of 7 genomes (SA2318, SE2080, SH0539, Sca_1979, STACA0001_0980)
- nupC (pyrimidine nucleoside transporter): 5 of 7 genomes (SA0479, SE0283, SSP2235, MCCL_1890, STACA0001_0514)
- treP (phosphotransferase system trehalose-specific enzyme IIBC component homolog): 5 of 7 genomes (SA0432, SH2538, SSP2282, Sca_0108, MCCL_1938)
- treA (trehalose-6-phosphate hydrolase): 5 of 7 genomes (SA0433, SH2537, SSP2281, Sca_0110, MCCL_1937)
- treR (trehalose-6-phosphate-responsive transcriptional regulator): 5 of 7 genomes (SA0434, SH2536, SSP2280, Sca_0111, MCCL_1936)
- scrA (PTS system, sucrose-specific IIBC component): 5 of 7 genomes (SA2167, SE1959, SH0671, SSP0512, STACA0001_1097)
- SA2109 (probable amino-acid or metabolite transporter): 5 of 7 genomes (SA2109, SH0739, SSP0591, Sca_1812, MCCL_0079)
- SA0873 (DJ-1/PfpI family protein): 5 of 7 genomes (SA0873, SE0715, SH1944, Sca_0617, STACA0001_0121)
- mqo (malate:quinone oxidoreductase): 5 of 7 genomes (SE1943, SH0693, SSP0539, Sca_1865, STACA0001_1121)
- ptaA (PTS system N-acetylglucosamine-specific IIBC component): 5 of 7 genomes (SE1403, SH1198, SSP1037, Sca_1332, STACA0001_0618)
- SE1402 (hypothetical hydrolase): 5 of 7 genomes (SE1402, SH1199, SSP1038, Sca_1331, STACA0001_0617)
- SE1944 (putative glycosyltransferase): 5 of 7 genomes (SE1944, SH0692, SSP0538, Sca_1866, STACA0001_1120)
- arcD (arginine/ornithine antiporter): 4 of 7 genomes (SA2426, SH0368, Sca_2084, STACA0001_1843)
- arcC (carbamate kinase): 4 of 7 genomes (SA2425, SE0102, Sca_2256, STACA0001_1842)
- arcR (transcription regulator of arginine catabolism, Crp/Fnr family): 4 of 7 genomes (SA2424, SH0369, Sca_2083, STACA0001_1841)
- aapA (D-serine/D-alanine/glycine transporter): 4 of 7 genomes (SA2226, SE2004, SH0623, STACA0001_1050)
- hutH (histidine ammonia-lyase): 4 of 7 genomes (SA0008, SSP0008, Sca_2466, STACA0001_1368)
- glpT (glycerol-3-phosphate transporter): 4 of 7 genomes (SA0325, SE2047, Sca_1820, MCCL_0370)
- fhs (formyltetrahydrofolate synthetase): 4 of 7 genomes (SA1553, SH1190, SSP1031, MCCL_1408)
- SA0607 (hypothetical protein): 4 of 7 genomes (SA0607, SE0238, SH2242, SSP2068)
- rbsU (ribose transporter RbsU): 4 of 7 genomes (SA0260, SE2088, Sca_2421, STACA0001_0973)
- pflB (Pyruvate formate lyase): 4 of 7 genomes (SA0218, SE0214, Sca_2017, MCCL_0434)
- pflA (Pyruvate formate lyase activating enzyme): 4 of 7 genomes (SA0219, SE0215, Sca_2016, MCCL_0433)
- nanK (predicted N-acetyl-D-mannosamine kinase, ROK family): 4 of 7 genomes (SA0305, SH0281, SSP0374, Sca_2390)
- nanA (N-acetylneuraminate lyase): 4 of 7 genomes (SA0304, SH0282, SSP0375, Sca_2389)
- nanT (predicted sialic acid transporter): 4 of 7 genomes (SA0303, SH0283, SSP0376, Sca_2388)
- manP (PTS system mannose-specific EIIBCA component): 4 of 7 genomes (SA2434, SE2228, Sca_2440, STACA0001_1506)
- manA (mannose-6-phosphate isomerase): 4 of 7 genomes (SA2435, SE2229, Sca_2439, STACA0001_1507)
- lip (triacylglycerol lipase precursor): 4 of 7 genomes (SA2463, SH0168, SSP2297, STACA0001_0084)
- kbl (2-amino-3-ketobutyrate coenzyme A ligase): 4 of 7 genomes (SA0508, SH2457, SSP2205, STACA0001_0483)
- SE0247 (bicyclomycin resistance protein TcaB): 4 of 7 genomes (SE0247, SSP0532, Sca_1871, STACA0001_0048)
- arcB (ornithine carbamoyltransferase): 3 of 7 genomes (SA2427, SE2216, STACA0001_1844)
- araB (putative L-ribulokinase): 3 of 7 genomes (SA0510, SSP2178, STACA0001_1147)
- glcA (glucose-specific PTS enzyme IIABC): 3 of 7 genomes (SA0183, SE2102, SH0521)
- fadX (putative acetyl-CoA transferase): 3 of 7 genomes (SA0227, SSP2427, Sca_2406)
- fadE (putative acyl-CoA synthetase): 3 of 7 genomes (SA0226, SSP2426, Sca_2407)
- drp35 (lactonase Drp35): 3 of 7 genomes (SA2480, SH0300, SSP0327)
- mvaS (3-hydroxy-3-methylglutaryl CoA synthase): 3 of 7 genomes (SA2334, SE2110, STACA0001_0950)
- mvaA (hydroxymethylglutaryl-CoA reductase): 3 of 7 genomes (SA2333, SE2109, STACA0001_0951)
- manR (antiterminator for mannose operon, BglG family): 3 of 7 genomes (SA2433, SE2227, STACA0001_1505)
- malR (maltose operon transcriptional repressor): 3 of 7 genomes (SA1339, SH1407, MCCL_0356)
- malA (alpha-D-1,4-glucosidase): 3 of 7 genomes (SA1338, SH1408, MCCL_0362)
- ipdC (indole-3-pyruvate decarboxylase homolog): 3 of 7 genomes (SA0182, SH0376, Sca_2166)
- sdcS (sodium-dependent dicarboxylate transporter): 3 of 7 genomes (SA1732, SSP0875, Sca_1495)
- SA1437 (allophanate hydrolase subunit 1): 3 of 7 genomes (SA1437, SH1310, Sca_2042)
- SA1436 (allophanate hydrolase subunit 2): 3 of 7 genomes (SA1436, SH1311, Sca_2041)
- SA1435 (acetyl-CoA carboxylase (biotin carboxyl carrier subunit)): 3 of 7 genomes (SA1435, SH1312, Sca_2040)
- SA1434 (acetyl-CoA carboxylase (biotin carboxylase subunit)): 3 of 7 genomes (SA1434, SH1313, Sca_2039)
- SA1433 (putative lactame utilization protein): 3 of 7 genomes (SA1433, SH1314, Sca_2038)
- SA1432 (putative transporter): 3 of 7 genomes (SA1432, SH1315, Sca_2037)
- SA0225 (short-chain acyl-CoA oxidase): 3 of 7 genomes (SA0225, SSP2425, Sca_2408)
- fadN (putative 3-hydroxyacyl-CoA dehydrogenase): 3 of 7 genomes (SA0224, SSP2424, Sca_2409)
- fadA (putative acetyl-CoA acetyltransferase): 3 of 7 genomes (SA0223, SSP2423, Sca_2410)
- SH0372 (hypothetical Zn-dependent hydrolase): 3 of 7 genomes (SH0372, SSP0236, Sca_2373)
- adhC (Zn-dependent alcohol dehydrogenase, class III): 3 of 7 genomes (SH0373, SSP0237, Sca_2372)
- rbsR2 (transcriptional repressor of ribose operon): 3 of 7 genomes (SH0174, SSP1396, MCCL_0348)
- arg (arginase): 2 of 7 genomes (SA1968, STACA0001_0865)
- msmX (putative maltodexrtrin ABC transporter, ATP-binding protein): 2 of 7 genomes (SA0206, MCCL_0361)
- mdxE (putative maltodexrtrin ABC transporter, substrate-binding protein): 2 of 7 genomes (SA0207, MCCL_0353)
- mdxF (putative maltodexrtrin ABC transporter, permease protein 1): 2 of 7 genomes (SA0208, MCCL_0354)
- mdxG (putative maltodexrtrin ABC transporter, permease protein 2): 2 of 7 genomes (SA0209, MCCL_0355)
- gfoA (putative glucose dehydrogenase A): 2 of 7 genomes (SA0210, MCCL_0358)
- gfoB (putative glucose dehydrogenase B): 2 of 7 genomes (SA0211, MCCL_0359)
- gfoI (putative sugar isomerase): 2 of 7 genomes (SA0212, MCCL_0360)
- scrR (sucrose operon repressor): 2 of 7 genomes (SA1847, STACA0001_2124)
- yusH (hypothetical protein): 2 of 7 genomes (SA0760, SSP1869)
- uhpT (hexose phosphate transport protein): 2 of 7 genomes (SA0214, SE0164)
- arcD2 (arginine/ornithine antiporter): 2 of 7 genomes (SE0105, Sca_2255)
- acoL (dihydrolipoamide dehydrogenase): 2 of 7 genomes (SE0253, SH0223)
- acoA (acetoin dehydrogenase E1 subunit alpha): 2 of 7 genomes (SE0254, SH0224)
- acoB (acetoin dehydrogenase E1 subunit beta): 2 of 7 genomes (SE0255, SH0225)
- acoC (acetoin dehydrogenase E2 component): 2 of 7 genomes (SE0256, SH0226)
- xylB (putative xylulokinase): 2 of 7 genomes (SH0208, Sca_2095)
- rbsA (ribose ABC transporter ATP-binding protein): 2 of 7 genomes (SH0177, SSP1394)
- rbsC (ribose ABC transporter permease): 2 of 7 genomes (SH0178, SSP1393)
- rbsB (ribose ABC transporter (ribose-binding protein)): 2 of 7 genomes (SH0179, SSP1392)
- citM (citrate/H+ symporter, CitMHS family): 2 of 7 genomes (SH0421, STACA0001_1804)
- SSP0523 (putative regulatory protein (DeoR family)): 2 of 7 genomes (SSP0523, Sca_2418)
- SSP0207 (major facilitator family sugar transporter): 2 of 7 genomes (SSP0207, STACA0001_0466)
- gutB (putative dehydrogenase): 2 of 7 genomes (SSP0524, Sca_2417)
- rpiB (putative ribose 5-phosphate isomerase): 2 of 7 genomes (SSP0527, Sca_2413)
- csbX (putative alpha-ketoglutarate permease): 2 of 7 genomes (SSP0231, Sca_2416)
- cstA (carbon starvation protein CstA): 2 of 7 genomes (SSP2440, Sca_2309)
- nhaC (Na+/H+ antiporter NnaC homolog): 2 of 7 genomes (Sca_2258, MCCL_1807)
- hutU (urocanate hydratase): 1 of 7 genomes (SA2122)
- hutI (imidazolonepropionase): 1 of 7 genomes (SA2121)
- hla (Alpha-Hemolysin): 1 of 7 genomes (SA1007)
- SA1633 (beta-lactamase): 1 of 7 genomes (SA1633)
- dra2 (deoxyribose-phosphate aldolase paralog): 1 of 7 genomes (SA1939)
- spa (Immunoglobulin G binding protein A precursor): 1 of 7 genomes (SA0107)
- SA0299 (hypothetical protein): 1 of 7 genomes (SA0299)
- SA0300 (hypothetical protein): 1 of 7 genomes (SA0300)
- SA0301 (hypothetical protein): 1 of 7 genomes (SA0301)
- nupC2 (probable pyrimidine nucleoside transport protein): 1 of 7 genomes (SA0302)
- tst (toxic shock syndrome toxin-1): 1 of 7 genomes (SA1819)
- SE0235 (glycerol dehydrogenase): 1 of 7 genomes (SE0235)
- arcA2 (arginine deiminase): 1 of 7 genomes (SE0106)
- arcR2 (transcription regulator of arginine catabolism, Crp/Fnr family): 1 of 7 genomes (SE0104)
- arcB2 (ornithine carbamoyltransferase): 1 of 7 genomes (SE0103)
- SH0371 (hypothetical transcriptional regulator, LacI family): 1 of 7 genomes (SH0371)
- acoL2 (dihydrolipoamide dehydrogenase): 1 of 7 genomes (SH0227)
- xltD (Xylitol dehydrogenase): 1 of 7 genomes (SSP2179)
- xltT (Ribitol/Xylitol/Arabitol transporter, MFS superfamily): 1 of 7 genomes (SSP2180)
- xltR (predicted transcriptional regulator for xylitol utilization): 1 of 7 genomes (SSP2181)
- SSP1332 (hypothetical protein): 1 of 7 genomes (SSP1332)
- SSP0206 (putative truncated permease of the major facilitator superfamily): 1 of 7 genomes (SSP0206)
- araB2 (putative L-ribulokinase): 1 of 7 genomes (SSP0563)
- sucC (succinyl-CoA synthetase beta subunit): 1 of 7 genomes (Sca_0882)
- sucD (succinyl-CoA synthetase alpha subunit): 1 of 7 genomes (Sca_0883)
- argF (ornithine carbamoyltransferase): 1 of 7 genomes (Sca_2257)
- MCCL_0357 (trehalosemaltose utilization protein): 1 of 7 genomes (MCCL_0357)
- ugpC (SN-glycerol-3-phosphate transport ATP-binding protein ugpC homolog): 1 of 7 genomes (MCCL_0371)

Regulog: CcpA - Staphylococcaceae
Biological process: Carbon catabolism
Effector: HPr, phosphocarrier protein; Fructose-1,6-diphosphate
Regulator family: LacI
